Drug: Chloramphenicol stearate
KEGG drug D07674
Also called: Quemicetina (TN)

Properties
  Formula: C29H46Cl2N2O6
  Exact mass: 588.2733
  Mol weight: 589.59

Efficacy
  Antibacterial, Protein biosynthesis inhibitor

Targets
  50S ribosomal subunit

Pathways of the targets
  Ribosome (ko03010)

Class
  Antibacterial
  DG01576  Amphenicol type antibacterial

Classification
  Anatomical Therapeutic Chemical (ATC) classification > D DERMATOLOGICALS > D06 ANTIBIOTICS AND CHEMOTHERAPEUTICS FOR DERMATOLOGICAL USE > D06A ANTIBIOTICS FOR TOPICAL USE > D06AX Other antibiotics for topical use > D06AX02 Chloramphenicol
  Anatomical Therapeutic Chemical (ATC) classification > D DERMATOLOGICALS > D10 ANTI-ACNE PREPARATIONS > D10A ANTI-ACNE PREPARATIONS FOR TOPICAL USE > D10AF Antiinfectives for treatment of acne > D10AF03 Chloramphenicol
  Anatomical Therapeutic Chemical (ATC) classification > G GENITO URINARY SYSTEM AND SEX HORMONES > G01 GYNECOLOGICAL ANTIINFECTIVES AND ANTISEPTICS > G01A ANTIINFECTIVES AND ANTISEPTICS, EXCL. COMBINATIONS WITH CORTICOSTEROIDS > G01AA Antibiotics > G01AA05 Chloramphenicol
  Anatomical Therapeutic Chemical (ATC) classification > J ANTIINFECTIVES FOR SYSTEMIC USE > J01 ANTIBACTERIALS FOR SYSTEMIC USE > J01B AMPHENICOLS > J01BA Amphenicols > J01BA01 Chloramphenicol
  Anatomical Therapeutic Chemical (ATC) classification > S SENSORY ORGANS > S01 OPHTHALMOLOGICALS > S01A ANTIINFECTIVES > S01AA Antibiotics > S01AA01 Chloramphenicol
  Anatomical Therapeutic Chemical (ATC) classification > S SENSORY ORGANS > S02 OTOLOGICALS > S02A ANTIINFECTIVES > S02AA Antiinfectives > S02AA01 Chloramphenicol
  Anatomical Therapeutic Chemical (ATC) classification > S SENSORY ORGANS > S03 OPHTHALMOLOGICAL AND OTOLOGICAL PREPARATIONS > S03A ANTIINFECTIVES > S03AA Antiinfectives > S03AA08 Chloramphenicol
  Drug groups > Antibacterial > DG01576  Amphenicol type antibacterial > DG00399  Chloramphenicol
  Antimicrobials > Antibacterials > Protein biosynthesis inhibitor > Amphenicol
  Prodrugs [br08324.html]

Comment
  Amphenicol derivative
  Active form of prodrug: Chloramphenicol
  ATC code: D06AX02 D10AF03 G01AA05 J01BA01 S01AA01 S02AA01 S03AA08
  Chemical structure group: DG00399
  Product (DG00399): D00104<JP> D02185<JP/US>

Cross-references
  CAS: 16255-48-4
  PubChem: 51091976
  ChEBI: 177426
  LigandBox: D07674
  NIKKAJI: J286.850D
